Decrease, Circulating ecdysis triggering hormone
Key event 988, AOP-Wiki

Level of organisation: Tissue
Component: process ecdysis-triggering hormone activity (GO:0008255), action decreased
Upstream events: Decrease, Fushi tarazu factor-1 gene expression; Increase, Mis-timed ecdysone receptor-responsive nuclear receptor cascade; Decrease, Mis-timed ecdysone receptor-responsive nuclear receptor cascade
Downstream events: Decrease, Circulating crustacean cardioactive peptide

Part of:
- Ecdysone receptor agonism leading to mortality via suppression of Ftz-f1 (AOP 4, as key event)
- Ecdysone receptor hyperactivation leading to mortality via mis-timed activation of nuclear receptor cascade (AOP 342, as key event)
- Ecdysone receptor antagonism leading to mortality via mis-timed ecdysone receptor-responsive nuclear receptor cascade (AOP 343, as key event)